Reaction: Phosphatidylcholine(16:0/20:4(8Z,11Z,14Z,17Z)) + 2 NADH + 2 Ferricytochrome b5 + O2 = Phosphatidylcholine(16:0/20:5(5Z,8Z,11Z,14Z,17Z)) + 2 Ferrocytochrome b5 + 2 NAD(+) + 2 H2O
Not balanced or not checked.
Compounds:
- Phosphatidylcholine(16:0/20:4(8Z,11Z,14Z,17Z)) (MNXM1093726; biggM:pc160203n3)
- NADH (MNXM10; chebi:57945), C21H27N7O14P2, charge -2, SMILES NC(=O)C1=CN([C@@H]2O[C@H](COP(=O)([O-])OP(=O)([O-])OC[C@H]3O[C@@H](N4C=NC5=C4N=CN=C5N)[C@H](O)[C@@H]3O)[C@@H](O)[C@H]2O)C=CC1
- Ferricytochrome b5 (MNXM726596; biggM:ficytb5)
- O2 (MNXM735438; chebi:15379), O2, charge 0, SMILES O=O
- Phosphatidylcholine(16:0/20:5(5Z,8Z,11Z,14Z,17Z)) (MNXM1093729; biggM:pc160205n3)
- Ferrocytochrome b5 (MNXM726614; biggM:focytb5)
- NAD(+) (MNXM8; chebi:57540), C21H26N7O14P2, charge -1, SMILES NC(=O)C1=CC=C[N+]([C@@H]2O[C@H](COP(=O)([O-])OP(=O)([O-])OC[C@H]3O[C@@H](N4C=NC5=C4N=CN=C5N)[C@H](O)[C@@H]3O)[C@@H](O)[C@H]2O)=C1
- H2O (WATER; mnx:WATER), H2O, charge 0, SMILES [H]O[H]

The same reaction in each source database:
- BiGG: 2 H2O H2O + 2 Nicotinamide adenine dinucleotide + 2 Ferrocytochrome b5 + Phosphatidylcholine(16:0/20:5(5Z,8Z,11Z,14Z,17Z)) = 2 Nicotinamide adenine dinucleotide - reduced + O2 O2 + 2 Ferricytochrome b5 + Phosphatidylcholine(16:0/20:4(8Z,11Z,14Z,17Z))

Names: Delta 5 desaturase (16:0/20:5(5z,8Z,11Z,14Z,17Z))(PC sn-2)

Source identifiers: BiGG PCD5DS_PALM_EPA_sn2_c
MetaNetX MNXR160350
